Organism: Cereibacter sphaeroides (strain ATCC 17029 / ATH 2.4.9) (Rhodobacter sphaeroides)

Sub-pathway: S-adenosyl-L-methionine from L-methionine
Step 1 of 1: S-adenosylmethionine synthase, gene metK (Rsph17029_3280), UniProt A3PPW0, EC 2.5.1.6
  L-methionine + ATP + H2O = S-adenosyl-L-methionine + phosphate + diphosphate [RHEA:21080]
  Cofactors: Mg(2+), K(+)
  Location: Cytoplasm
  Function: Catalyzes the formation of S-adenosylmethionine (AdoMet) from methionine and ATP. The overall synthetic reaction is composed of two sequential steps, AdoMet formation and the subsequent tripolyphosphate hydrolysis which occurs prior to release of AdoMet from the enzyme.
  Evidence for the pathway: by sequence model

Pathway: S-adenosyl-L-methionine biosynthesis (amino-acid biosynthesis) in Cereibacter sphaeroides (strain ATCC 17029 / ATH 2.4.9) (Rhodobacter sphaeroides).
